Ribonuclease R (rnr, b4179, UniProt P21499)

Organism: Escherichia coli K-12 MG1655
EC: 3.1.13.1
General function: rRNA processing
Specific function: 3'-5' exoribonuclease that releases 5'-nucleoside monophosphates and is involved in maturation of structured RNAs (rRNAs, tRNAs and SsrA/tmRNA). In stationary phase, involved in the post-transcriptional regulation of ompA mRNA stability. Shortens RNA processively to di- and trinucleotides. In vitro, exhibits helicase activity, which is independent of its RNase activity. Required for the expression of virulence genes in enteroinvasive strains of E.coli.

Gene Ontology
Function: 3'-5' RNA helicase activity; 3'-5'-exoribonuclease activity; cytoplasm; exoribonuclease activity, producing 5'-phosphomonoesters; exoribonuclease II activity; exosome (RNase complex); mRNA catabolic process; ncRNA processing; pathogenesis; response to cold; ribonuclease activity; ribonuclease R activity; RNA binding; RNA phosphodiester bond hydrolysis, exonucleolytic; rRNA processing